Protective effect of SAA on vascular permeability via inhibition of VEGFA-Src-MMP signaling pathway activation during acute ischemic stroke
Salvianolic acid A prevented cerebrovascular endothelial injury caused by acute ischemic stroke through inhibiting the Src signaling pathway. Cheng-di Liu, et al. Acta Pharmacol Sin. 2021 Mar;42(3):370-381. PMC8027612, F8

The endothelial barrier is maintained by the integrity of TJs and adherens junctions. During acute ischemic stroke, the expression of VEGFA increases obviously, and VEGFA binds to its receptor VEGFR-2. This receptor causes the sequential activation of VAV2-Tyr172, Rac, and PAK through Src. Activation of PAK increases the activity of MMPs, leading to VE-cadherin internalization and a subsequent increase in vascular permeability (VE-cadherin is an important factor in the formation of the vascular endothelial cell adhesion junction complex, which regulates the opening and closing of the endothelial barrier []). Upregulation of MMP protein expression also induces the degradation of TJ proteins. SAA protects the BBB by inhibiting the activation of the VEGFA-Src-MMP signaling pathway during acute ischemic stroke.

Candidate Homo sapiens genes, from OCR of the figure and alias matching: CTNNB1, CDH5, VEGFA
